MNXR118177: reaction in the MetaNetX namespace

Reaction: nitrite (MNXM107) [side 1] + e(-) (MNXM861) [side 2] = nitric oxide (MNXM1107902) [side 1] + H2O (WATER) [side 1]
Not balanced or not checked. Transport between compartments.
Compounds:
- nitrite (MNXM107; chebi:16301), NO2, charge -1, SMILES O=N[O-]
- e(-) (MNXM861; chebi:10545)
- nitric oxide (MNXM1107902; chebi:16480), NO, charge 0, SMILES [N]=O
- H2O (WATER; mnx:WATER), H2O, charge 0, SMILES [H]O[H]

The same reaction in each source database:
- MetaCyc RXN-13576: nitrite [outside] + 2 H+ [outside] + E- [inside] => nitric oxide [outside] + H2O [outside]
